Nitrobenzene degradation in Ectopseudomonas oleovorans (Pseudomonas oleovorans)

Class: Xenobiotic degradation

Member: 2-aminomuconate deaminase, UniProt P81593, EC 3.5.99.5
  (2Z,4E)-2-aminomuconate + H2O = (3E)-2-oxohex-3-enedioate + NH4(+) [RHEA:20996]
  Function: Converts 2-aminomuconate to 4-oxalocrotonate, an intermediate step in the biodegradation of nitrobenzene.
Member: Nitrobenzene nitroreductase, gene nbzA, UniProt Q6DLR9, EC 1.7.1.16
  N-phenylhydroxylamine + 2 NADP(+) + H2O = nitrobenzene + 2 NADPH + 2 H(+) [RHEA:52884] PMID:7601851, PMID:8368838
  Cofactors: FMN
  Regulation: Inhibited by dicumarol, p-hydroxymercuribenzoate and salicyl hydroxamate.
  Evidence for the pathway: curator inference (PMID:8368838)
